Reaction: 7,8-dihydrofolate (MNXM281) + 4 L-glutamate (MNXM741173) = Pentaglutamyl folate (DHF) (MNXM4080) + 4 H2O (WATER)
Mass and charge balanced.
Compounds:
- 7,8-dihydrofolate (MNXM281; chebi:57451), C19H19N7O6, charge -2, SMILES NC1=NC2=C(N=C(CNC3=CC=C(C(=O)N[C@@H](CCC(=O)[O-])C(=O)[O-])C=C3)CN2)C(=O)N1
- L-glutamate (MNXM741173; chebi:29985), C5H8NO4, charge -1, SMILES [NH3+][C@@H](CCC(=O)[O-])C(=O)[O-]
- Pentaglutamyl folate (DHF) (MNXM4080; biggM:5dhf), C39H43N11O18, charge -6, SMILES [NH-]C1=NC2=C(N=C(CNC3=CC=C(C(=O)N(C(=O)CCC(N)C(=O)[O-])[C@@](C(=O)CCC(N)C(=O)[O-])(C(=O)OC(=O)CCC(N)C(=O)[O-])C(CC(=O)[O-])C(=O)CCC(N)C(=O)[O-])C=C3)CN2)C(O)=N1
- H2O (WATER; mnx:WATER), H2O, charge 0, SMILES [H]O[H]

The same reaction in each source database:
- BiGG: 4 L-Glutamate + 7,8-Dihydrofolate = 4 H2O H2O + Pentaglutamyl folate (DHF)
- BiGG: 7,8-Dihydrofolate + 4 L-Glutamate = Pentaglutamyl folate (DHF) + 4 H2O H2O

Names: Gamma-glutamyl hydrolase (5DHF), extracellular; Gamma-glutamyl hydrolase (5DHF), lysosomal

Source identifiers: BiGG GGH_5DHFe, BiGG GGH_5DHFl
MetaNetX MNXR100120
